Pathway figure: Glyoxalase 1 Confers Susceptibility to Schizophrenia: From Genetic Variants to Phenotypes of Neural Function
Paper: Glyoxalase 1 Confers Susceptibility to Schizophrenia: From Genetic Variants to Phenotypes of Neural Function. Jingwen Yin, et al. Front Mol Neurosci. 2021;14:739526. PMC8592033, F4

Caption: A schematic illustrating the hypothesized regulatory process of the rs1781735 G-T mutation in the etiology of schizophrenia. Dicarbonyl compounds, such as methylglyoxal (MG), as a toxic species could lead to neural dysfunction and symptomatology in schizophrenia. Dicarbonyl compounds can be effectively detoxified via the metabolic pathway of the glyoxalase system. MG reacts with glutathione (GSH) and is converted to S-D-lactoylglutathione (SLG) by Glo-1. SLG is catalyzed into D-lactate by glyoxalase-2 (Glo-2), and GSH is recycled. As a rate-limiting enzyme in the glyoxalase system, Glo-1 plays a critical role in the detoxification of carbonyl stress in schizophrenia.
